Organism: Homo sapiens
Source: CORUM
Cell line: HEK293T cells
Purification: anti tag coimmunoprecipitation
Reference: PMID 22699938

Subunits (3):
- CTNNB1 (catenin beta 1): Catenin beta-1
- FERMT2 (FERM domain containing kindlin 2): Fermitin family homolog 2
- TCF7L2 (transcription factor 7 like 2): Transcription factor 7-like 2

Complex: CTNNB1-FERMT2-TCF7L2 complex
Synonyms: Kindlin 2–b-catenin–TCF4 tripartite complex
Functions: nucleus; positive regulation of Wnt signaling pathway
